Drug: Deferitazole (USAN/INN)
KEGG drug D10388

[Properties]
- Formula: C18H25NO7S
- Exact mass: 399.1352
- Mol weight: 399.46

[Efficacy]
- Antidote (iron), Chelating agent

[Interactions]
- DDI search

[Class]
- Vitamin and mineral
- DG01692  Chelator
- DG01691  Iron chelator

[Classification]
- Drug groups > Vitamin and mineral > DG01692  Chelator > DG01691  Iron chelator > DG01736  Deferitazole

[Comment]
- Teatment of transfusional iron overload
- Chemical structure group: DG01736

[Cross-references]
- CAS: 945635-15-4
- PubChem: 172232481
